MNXR188489: Nicotinic acid mononucleotide pyrophosphorylase

Reaction: 5-phospho-alpha-D-ribose 1-diphosphate (MNXM1104453) + nicotinate (MNXM274) + ATP (MNXM3) + H2O (WATER) = nicotinate beta-D-ribonucleotide (MNXM1108016) + diphosphate (MNXM11) + ADP (MNXM40333) + phosphate (MNXM9)
Mass and charge balanced.
Compounds:
- 5-phospho-alpha-D-ribose 1-diphosphate (MNXM1104453; chebi:58017), C5H8O14P3, charge -5, SMILES O=P([O-])([O-])OC[C@H]1O[C@H](OP(=O)([O-])OP(=O)([O-])[O-])[C@H](O)[C@@H]1O
- nicotinate (MNXM274; chebi:32544), C6H4NO2, charge -1, SMILES O=C([O-])C1=CN=CC=C1
- ATP (MNXM3; chebi:30616), C10H12N5O13P3, charge -4, SMILES NC1=NC=NC2=C1N=CN2[C@@H]1O[C@H](COP(=O)([O-])OP(=O)([O-])OP(=O)([O-])[O-])[C@@H](O)[C@H]1O
- H2O (WATER; mnx:WATER), H2O, charge 0, SMILES [H]O[H]
- nicotinate beta-D-ribonucleotide (MNXM1108016; chebi:57502), C11H12NO9P, charge -2, SMILES O=C([O-])C1=CC=C[N+]([C@@H]2O[C@H](COP(=O)([O-])[O-])[C@@H](O)[C@H]2O)=C1
- diphosphate (MNXM11; chebi:33019), HO7P2, charge -3, SMILES [H]OP(=O)([O-])OP(=O)([O-])[O-]
- ADP (MNXM40333; chebi:456216), C10H12N5O10P2, charge -3, SMILES NC1=NC=NC2=C1N=CN2[C@@H]1O[C@H](COP(=O)([O-])OP(=O)([O-])[O-])[C@@H](O)[C@H]1O
- phosphate (MNXM9; chebi:43474), HO4P, charge -2, SMILES [H]OP(=O)([O-])[O-]
EC numbers: 2.4.2.11 (Transferred entry: 6.3.4.21); 6.3.4.21 (nicotinate phosphoribosyltransferase)

The same reaction in each source database:
- BiGG NAMNPP (Nicotinic acid mononucleotide pyrophosphorylase): ADP C10H12N5O10P2 + Nicotinate D-ribonucleotide + Phosphate + Diphosphate = ATP C10H12N5O13P3 + H2O H2O + Nicotinate + 5-Phospho-alpha-D-ribose 1-diphosphate
- KEGG R01724 (5-phospho-alpha-D-ribose 1-diphosphate:nicotinate ligase (ADP, diphosphate-forming)): Nicotinate D-ribonucleotide + Diphosphate + ADP + Orthophosphate <=> Nicotinate + 5-Phospho-alpha-D-ribose 1-diphosphate + ATP + H2O + H+
- MetaCyc NICOTINATEPRIBOSYLTRANS-RXN: nicotinate + 5-phospho-alpha-D-ribose 1-diphosphate + ATP + H2O => beta-nicotinate D-ribonucleotide + diphosphate + ADP + phosphate
- Rhea 36163: 5-phospho-alpha-D-ribose 1-diphosphate + nicotinate + ATP + H2O = nicotinate beta-D-ribonucleotide + ADP + phosphate + diphosphate
- ModelSEED rxn08981 (nicotinic acid mononucleotide pyrophosphorylase; 5-phospho-alpha-D-ribose 1-diphosphate:nicotinate ligase (ADP, diphosphate-forming); NAMNPP): H2O + ATP + PRPP + Niacin = ADP + Phosphate + PPi + H+ + Nicotinate ribonucleotide
- VMH NAMNPP: Water + ATP + 5-Phospho-alpha-D-ribose 1-diphosphate + Nicotinate => ADP + hydrogenphosphate + Diphosphate + Nicotinate D-ribonucleotide
